OSM (oncostatin M)
Signalling relations curated in SPIKE. Organism: Homo sapiens.

Member of: Class-I helical cytokines (family)
Interacts with: LIFR [PMID 16051226]; IL6ST [PMID 16051226]; COL4A6 (IP) [PMID 16189514]